RNF212
Organism: Homo sapiens
Identifier: Q495C1
Protein name: Probable E3 SUMO-protein ligase RNF212

Regulation collected from pathway and interaction resources:
BIRC6+RPS27A complex activates RNF212 [SIGNOR; PMID 34199813]
BIRC6+UBA52 complex activates RNF212 [SIGNOR; PMID 34199813]
BIRC6+UBB complex activates RNF212 [SIGNOR; PMID 34199813]
BIRC6+UBC complex activates RNF212 [SIGNOR; PMID 34199813]
RPS27A+UBE2A complex activates RNF212 [SIGNOR; PMID 34199813]
RPS27A+UBE2B complex activates RNF212 [SIGNOR; PMID 34199813]
RPS27A+UBE2C complex activates RNF212 [SIGNOR; PMID 34199813]
RPS27A+UBE2D1 complex activates RNF212 [SIGNOR; PMID 34199813]
RPS27A+UBE2D2 complex activates RNF212 [SIGNOR; PMID 34199813]
RPS27A+UBE2D3 complex activates RNF212 [SIGNOR; PMID 34199813]
RPS27A+UBE2D4 complex activates RNF212 [SIGNOR; PMID 34199813]
RPS27A+UBE2E1 complex activates RNF212 [SIGNOR; PMID 34199813]
RPS27A+UBE2E2 complex activates RNF212 [SIGNOR; PMID 34199813]
RPS27A+UBE2E3 complex activates RNF212 [SIGNOR; PMID 34199813]
RPS27A+UBE2G1 complex activates RNF212 [SIGNOR; PMID 34199813]
RPS27A+UBE2G2 complex activates RNF212 [SIGNOR; PMID 34199813]
RPS27A+UBE2H complex activates RNF212 [SIGNOR; PMID 34199813]
RPS27A+UBE2I complex activates RNF212 [SIGNOR; PMID 34199813]
RPS27A+UBE2J1 complex activates RNF212 [SIGNOR; PMID 34199813]
RPS27A+UBE2J2 complex activates RNF212 [SIGNOR; PMID 34199813]
RPS27A+UBE2K complex activates RNF212 [SIGNOR; PMID 34199813]
RPS27A+UBE2L3 complex activates RNF212 [SIGNOR; PMID 34199813]
RPS27A+UBE2L5 complex activates RNF212 [SIGNOR; PMID 34199813]
RPS27A+UBE2L6 complex activates RNF212 [SIGNOR; PMID 34199813]
RPS27A+UBE2M complex activates RNF212 [SIGNOR; PMID 34199813]
RPS27A+UBE2N complex activates RNF212 [SIGNOR; PMID 34199813]
RPS27A+UBE2NL complex activates RNF212 [SIGNOR; PMID 34199813]
RPS27A+UBE2Q1 complex activates RNF212 [SIGNOR; PMID 34199813]
RPS27A+UBE2Q2 complex activates RNF212 [SIGNOR; PMID 34199813]
RPS27A+UBE2R2 complex activates RNF212 [SIGNOR; PMID 34199813]
RPS27A+UBE2S complex activates RNF212 [SIGNOR; PMID 34199813]
RPS27A+UBE2T complex activates RNF212 [SIGNOR; PMID 34199813]
RPS27A+UBE2U complex activates RNF212 [SIGNOR; PMID 34199813]
RPS27A+UBE2V1 complex activates RNF212 [SIGNOR; PMID 34199813]
RPS27A+UBE2V2 complex activates RNF212 [SIGNOR; PMID 34199813]
RPS27A+UBE2W complex activates RNF212 [SIGNOR; PMID 34199813]
RPS27A+UBE2Z complex activates RNF212 [SIGNOR; PMID 34199813]
UBA52+UBE2A complex activates RNF212 [SIGNOR; PMID 34199813]
UBA52+UBE2B complex activates RNF212 [SIGNOR; PMID 34199813]
UBA52+UBE2C complex activates RNF212 [SIGNOR; PMID 34199813]
UBA52+UBE2D1 complex activates RNF212 [SIGNOR; PMID 34199813]
UBA52+UBE2D2 complex activates RNF212 [SIGNOR; PMID 34199813]
UBA52+UBE2D3 complex activates RNF212 [SIGNOR; PMID 34199813]
UBA52+UBE2D4 complex activates RNF212 [SIGNOR; PMID 34199813]
UBA52+UBE2E1 complex activates RNF212 [SIGNOR; PMID 34199813]
UBA52+UBE2E2 complex activates RNF212 [SIGNOR; PMID 34199813]
UBA52+UBE2E3 complex activates RNF212 [SIGNOR; PMID 34199813]
UBA52+UBE2G1 complex activates RNF212 [SIGNOR; PMID 34199813]
UBA52+UBE2G2 complex activates RNF212 [SIGNOR; PMID 34199813]
UBA52+UBE2H complex activates RNF212 [SIGNOR; PMID 34199813]
UBA52+UBE2I complex activates RNF212 [SIGNOR; PMID 34199813]
UBA52+UBE2J1 complex activates RNF212 [SIGNOR; PMID 34199813]
UBA52+UBE2J2 complex activates RNF212 [SIGNOR; PMID 34199813]
UBA52+UBE2K complex activates RNF212 [SIGNOR; PMID 34199813]
UBA52+UBE2L3 complex activates RNF212 [SIGNOR; PMID 34199813]
UBA52+UBE2L5 complex activates RNF212 [SIGNOR; PMID 34199813]
UBA52+UBE2L6 complex activates RNF212 [SIGNOR; PMID 34199813]
UBA52+UBE2M complex activates RNF212 [SIGNOR; PMID 34199813]
UBA52+UBE2N complex activates RNF212 [SIGNOR; PMID 34199813]
UBA52+UBE2NL complex activates RNF212 [SIGNOR; PMID 34199813]
UBA52+UBE2Q1 complex activates RNF212 [SIGNOR; PMID 34199813]
UBA52+UBE2Q2 complex activates RNF212 [SIGNOR; PMID 34199813]
UBA52+UBE2R2 complex activates RNF212 [SIGNOR; PMID 34199813]
UBA52+UBE2S complex activates RNF212 [SIGNOR; PMID 34199813]
UBA52+UBE2T complex activates RNF212 [SIGNOR; PMID 34199813]
UBA52+UBE2U complex activates RNF212 [SIGNOR; PMID 34199813]
UBA52+UBE2V1 complex activates RNF212 [SIGNOR; PMID 34199813]
UBA52+UBE2V2 complex activates RNF212 [SIGNOR; PMID 34199813]
UBA52+UBE2W complex activates RNF212 [SIGNOR; PMID 34199813]
UBA52+UBE2Z complex activates RNF212 [SIGNOR; PMID 34199813]
UBB+UBE2A complex activates RNF212 [SIGNOR; PMID 34199813]
UBB+UBE2B complex activates RNF212 [SIGNOR; PMID 34199813]
UBB+UBE2C complex activates RNF212 [SIGNOR; PMID 34199813]
UBB+UBE2D1 complex activates RNF212 [SIGNOR; PMID 34199813]
UBB+UBE2D2 complex activates RNF212 [SIGNOR; PMID 34199813]
UBB+UBE2D3 complex activates RNF212 [SIGNOR; PMID 34199813]
UBB+UBE2D4 complex activates RNF212 [SIGNOR; PMID 34199813]
UBB+UBE2E1 complex activates RNF212 [SIGNOR; PMID 34199813]
UBB+UBE2E2 complex activates RNF212 [SIGNOR; PMID 34199813]
UBB+UBE2E3 complex activates RNF212 [SIGNOR; PMID 34199813]
UBB+UBE2G1 complex activates RNF212 [SIGNOR; PMID 34199813]
UBB+UBE2G2 complex activates RNF212 [SIGNOR; PMID 34199813]
UBB+UBE2H complex activates RNF212 [SIGNOR; PMID 34199813]
UBB+UBE2I complex activates RNF212 [SIGNOR; PMID 34199813]
UBB+UBE2J1 complex activates RNF212 [SIGNOR; PMID 34199813]
UBB+UBE2J2 complex activates RNF212 [SIGNOR; PMID 34199813]
UBB+UBE2K complex activates RNF212 [SIGNOR; PMID 34199813]
UBB+UBE2L3 complex activates RNF212 [SIGNOR; PMID 34199813]
UBB+UBE2L5 complex activates RNF212 [SIGNOR; PMID 34199813]
UBB+UBE2L6 complex activates RNF212 [SIGNOR; PMID 34199813]
UBB+UBE2M complex activates RNF212 [SIGNOR; PMID 34199813]
UBB+UBE2N complex activates RNF212 [SIGNOR; PMID 34199813]
UBB+UBE2NL complex activates RNF212 [SIGNOR; PMID 34199813]
UBB+UBE2Q1 complex activates RNF212 [SIGNOR; PMID 34199813]
UBB+UBE2Q2 complex activates RNF212 [SIGNOR; PMID 34199813]
UBB+UBE2R2 complex activates RNF212 [SIGNOR; PMID 34199813]
UBB+UBE2S complex activates RNF212 [SIGNOR; PMID 34199813]
UBB+UBE2T complex activates RNF212 [SIGNOR; PMID 34199813]
UBB+UBE2U complex activates RNF212 [SIGNOR; PMID 34199813]
UBB+UBE2V1 complex activates RNF212 [SIGNOR; PMID 34199813]
UBB+UBE2V2 complex activates RNF212 [SIGNOR; PMID 34199813]
UBB+UBE2W complex activates RNF212 [SIGNOR; PMID 34199813]
UBB+UBE2Z complex activates RNF212 [SIGNOR; PMID 34199813]
UBC+UBE2A complex activates RNF212 [SIGNOR; PMID 34199813]
UBC+UBE2B complex activates RNF212 [SIGNOR; PMID 34199813]
UBC+UBE2C complex activates RNF212 [SIGNOR; PMID 34199813]
UBC+UBE2D1 complex activates RNF212 [SIGNOR; PMID 34199813]
UBC+UBE2D2 complex activates RNF212 [SIGNOR; PMID 34199813]
UBC+UBE2D3 complex activates RNF212 [SIGNOR; PMID 34199813]
UBC+UBE2D4 complex activates RNF212 [SIGNOR; PMID 34199813]
UBC+UBE2E1 complex activates RNF212 [SIGNOR; PMID 34199813]
UBC+UBE2E2 complex activates RNF212 [SIGNOR; PMID 34199813]
UBC+UBE2E3 complex activates RNF212 [SIGNOR; PMID 34199813]
UBC+UBE2G1 complex activates RNF212 [SIGNOR; PMID 34199813]
UBC+UBE2G2 complex activates RNF212 [SIGNOR; PMID 34199813]
UBC+UBE2H complex activates RNF212 [SIGNOR; PMID 34199813]
UBC+UBE2I complex activates RNF212 [SIGNOR; PMID 34199813]
UBC+UBE2J1 complex activates RNF212 [SIGNOR; PMID 34199813]
UBC+UBE2J2 complex activates RNF212 [SIGNOR; PMID 34199813]
UBC+UBE2K complex activates RNF212 [SIGNOR; PMID 34199813]
UBC+UBE2L3 complex activates RNF212 [SIGNOR; PMID 34199813]
UBC+UBE2L5 complex activates RNF212 [SIGNOR; PMID 34199813]
UBC+UBE2L6 complex activates RNF212 [SIGNOR; PMID 34199813]
UBC+UBE2M complex activates RNF212 [SIGNOR; PMID 34199813]
UBC+UBE2N complex activates RNF212 [SIGNOR; PMID 34199813]
UBC+UBE2NL complex activates RNF212 [SIGNOR; PMID 34199813]
UBC+UBE2Q1 complex activates RNF212 [SIGNOR; PMID 34199813]
UBC+UBE2Q2 complex activates RNF212 [SIGNOR; PMID 34199813]
UBC+UBE2R2 complex activates RNF212 [SIGNOR; PMID 34199813]
UBC+UBE2S complex activates RNF212 [SIGNOR; PMID 34199813]
UBC+UBE2T complex activates RNF212 [SIGNOR; PMID 34199813]
UBC+UBE2U complex activates RNF212 [SIGNOR; PMID 34199813]
UBC+UBE2V1 complex activates RNF212 [SIGNOR; PMID 34199813]
UBC+UBE2V2 complex activates RNF212 [SIGNOR; PMID 34199813]
UBC+UBE2W complex activates RNF212 [SIGNOR; PMID 34199813]
UBC+UBE2Z complex activates RNF212 [SIGNOR; PMID 34199813]
AR (Androgen receptor) regulates transcription of RNF212 [HTRIdb; PMID 20610535]

Intercellular roles and location: intracellular